Pathway figure: Effect of the R
Paper: Experimental evolution of nodule intracellular infection in legume symbionts. Su Hua Guan, et al. ISME J. 2013 Jul;7(7):1367-1377. PMC3695290, F3

Caption: Effect of the R. solanacearum virulence pathway on symbiosis and proposed model for the HrpG-dependent control of root hair and nodule cell entry. (a) PrhARIJ-based plant cell contact activation of hrpG (symbolized in green) involves a constitutive and ubiquitous component of the cell wall and thus likely occurs in the infection site and within the IT, where bacteria are in contact with the root hair wall and the IT wall, respectively. HrpG post-transcriptional modification and activation of hrpB transcription (symbolized in red) by an unidentified environmental metabolic signal(s) (; ; ) likely occurs in the IT apoplastic medium. No link between the sensor histidine kinase VsrA and HrpG has been evidenced so far. Mutation effects on symbiotic properties symbolized by orange lines were previously shown (), while effects symbolized by blue lines were evidenced in this study. The thickness of the line symbolizes the strength of the interference. (b) In the root hair curl , the prh cascade is activated, blocking early entry and nodulation. Nodulation occurs with either a T3SS, hrpG or prh cascade mutant. Within cell-wall-bound ITs , the prh cascade, the hrpB transcription and the post-transcriptional modification of HrpG are induced, blocking intracellular infection. Intracellular infection occurs with either a hrpG or a double T3SS and prh cascade mutant. In this latter double mutant, activation of the 184 HrpG-controlled genes via post-transcriptional modification of HrpG may not be sufficient to block intracellular infection. DMI2 and the DMI3 interacting protein IPD3, which are part of the plant signaling pathway induced by rhizobial Nod factors, are involved in nodule and IT formation and have a role in symbiosome formation. B, bacteria; cw, cell wall; mb, membrane; Sb, symbiosome.
